Epc1 (MGI:MGI:1278322)
GO-CAM causal activity model. Organism: Mus musculus.

Annotated activities:
- Epc1 acts causally upstream of or within positive regulation of transcription by RNA polymerase II [sequence alignment: PMID 17192267]
- Epc1 acts causally upstream of or within negative regulation of gene expression, epigenetic [sequence orthology: PMID 10976108]
- Epc1 acts causally upstream of or within positive regulation of striated muscle cell differentiation [sequence alignment: PMID 17192267]
- Epc1 acts causally upstream of or within negative regulation of transcription by RNA polymerase II [sequence orthology: PMID 10976108]
Other statements:
- Epc1 (located in nuclear membrane) [sequence orthology: PMID 10976108]
- Epc1 (located in nucleoplasm) [sequence orthology: PMID 10976108]
- Epc1 (located in nucleus) [sequence orthology: PMID 17192267]